Lysine regulon
Clostridium phytofermentans ISDg, RegPrecise 3

Biological process: Lysine biosynthesis
Effector: Lysine
Regulator family: RF00168
Regulog: Lysine - Clostridiaceae
Regulator type: RNA regulatory element
Size: 3 genes in 2 operons
Method: comparative genomics reconstruction; positions are relative to the first gene's start codon

Regulated operons:
Operon dapA-dapB
  Element: AACAATTGGTAGAGG... at -298 (score 108.2)
  dapA: Dihydrodipicolinate synthase (EC 4.2.1.52)
  dapB: Dihydrodipicolinate reductase (EC 1.3.1.26)
Operon lysW
  Element: ACATTGATAGAGGTG... at -312 (score 100.1)
  lysW: Predicted lysine transporter, NhaC family
